Nfatc1: innate immunity interactions
Curated in InnateDB. Organism: Mus musculus.

CTSK physically interacts with Nfatc1 (physical interaction; CTSK dna). electrophoretic mobility supershift assay, PMID 15304486
Complex of 3 interactors (physical association; Aqp2 dna). chromatin immunoprecipitation assay, kidney cell line, PMID 17166937
Complex of 3 interactors (physical association; Cr2 dna). chromatin immunoprecipitation assay, B cell, spleen, PMID 17513763
Complex of 3 interactors (physical association; Fcer2a dna). chromatin immunoprecipitation assay, B cell, spleen, PMID 17513763; chromatin immunoprecipitation assay, macrophage, bone marrow, PMID 28112734
Complex of 3 interactors (physical association; Il2 dna). unspecified method, PMID 11278367; chromatin immunoprecipitation assay, B cell, spleen, PMID 17513763
Complex of 3 interactors (transcriptional regulation; Igf1 dna). chromatin immunoprecipitation assay, skeletal muscle myoblast, myoblast cell line, PMID 17303652
Foxp3 interacts with Nfatc1 (physical association; Nfatc1 dna). chromatin immunoprecipitation assays, T cell, peripheral blood, PMID 19564342
Gata1 interacts with Nfatc1 (physical association). anti tag coimmunoprecipitation, epithelial cell, embryonic kidney cell line, PMID 15229217
IL2 interacts with Nfatc1 (physical association; IL2 dna). electrophoretic mobility supershift assay, embryonic kidney cell line, PMID 19718038
IRF8 interacts with Nfatc1 (physical association). pull down, kidney cell line, PMID 12876285
Nfatc1 interacts with Foxp3 (physical association; Foxp3 dna). chromatin immunoprecipitation assay, T cell, spleen, PMID 22991461
Nfatc1 interacts with Ifng (physical association; Ifng dna). chromatin immunoprecipitation assays, T-helper 2 cell, PMID 18962896
Nfatc1 interacts with Il10 (transcriptional regulation; Il10 dna). electrophoretic mobility supershift assay, T cell, T-cell lymphoma cell, PMID 18962896; chromatin immunoprecipitation assays, T-helper 2 cell, PMID 18962896
Nfatc1 interacts with Il12b (physical association; Il12b dna). electrophoretic mobility supershift assay, macrophage, ascites, PMID 12876285; affinity chromatography technology, macrophage, ascites, PMID 12876285; chromatin immunoprecipitation assays, macrophage, ascites, PMID 12876285; unspecified method, PMID 12876285
Nfatc1 interacts with Il13 (physical association; Il13 dna). chromatin immunoprecipitation assay, T-helper 2 cell, spleen, PMID 15229217
Nfatc1 interacts with Il4 (physical association; Il4 dna). electrophoretic mobility shift assay, T cell, PMID 15539155; chromatin immunoprecipitation assays, T-helper 1 cell, PMID 18962896
Nfatc1 interacts with Irf8 (physical association). anti bait coimmunoprecipitation, macrophage, ascites, PMID 12876285; anti tag coimmunoprecipitation, embryonic kidney cell line, PMID 19718038
Nfatc1 interacts with Irf8 (physical association; Irf8 dna). anti bait coimmunoprecipitation, macrophage, ascites, PMID 12876285; anti tag coimmunoprecipitation, embryonic kidney cell line, PMID 19718038
Nfatc1 interacts with Pdcd1 (transcriptional regulation; Pdcd1 dna). chromatin immunoprecipitation assays, T cell, T-cell lymphoma cell, PMID 18802087
Sp1 interacts with Nfatc1 (physical association). unspecified method, epithelial cell, embryonic kidney cell line, PMID 11493684